Pathway figure: Intrinsic and extrinsic pathways of apoptosis
Paper: Research progress on cellular behavior of CaSR in cardiovascular diseases. Xinyu Liu, et al. Front Immunol. 2025;16(NA). PMC12588855, F2
Text mining of the figure suggests these Homo sapiens genes: TRADD, TRAF2, FADD, BID, BAX, XIAP

Caption: Intrinsic and extrinsic pathways of apoptosis. The intrinsic pathway is initiated by various intracellular stress signals, including chemicals, radiation, and growth factors withdrawal. These signals cause permeation of the outer mitochondrial membrane, resulting in the release of Cyt C from apoptotic precursor proteins into the cell. Subsequently, it forms a complex with Apaf-1 and procaspase-9. Activation of caspase-9, which in turn activates executioner caspases, leading to apoptosis. The intrinsic pathway is regulated by the balance between pro-apoptotic (BAX, BAK) and anti-apoptotic (BCL-2, BCL-xL, MCL-1) Bcl-2 family proteins. In the extrinsic pathway, the ligand binds to the cell surface receptor, initiating the activation of pro-caspase-8, which then cleaves and activates the executioner proteases (protease-3/7), thereby leading to cell apoptosis. Caspase-8 activation can be modulated by the presence of inhibitor of apoptosis proteins (IAPs), which can either be non-degradative (Ub) or degradative (Ub)
